cholecystokinin 8
Rattus norvegicus, Comparative Toxicogenomics Database, MeSH C410885

Effects on cell and tissue processes:
- cholecystokinin 8 results in decreased ATP biosynthetic process, in Pancreas, Acinar Cells, Cells, Cultured (PMID 24593786)
- Quercetin inhibits the reaction [cholecystokinin 8 results in decreased ATP biosynthetic process], in Pancreas, Acinar Cells, Cells, Cultured (PMID 24593786)
- cholecystokinin 8 affects calcium ion homeostasis, in Pancreas, Acinar Cells, Cells, Cultured (PMID 24593786)
- cholecystokinin 8 results in increased endopeptidase activity, in Pancreas, Acinar Cells, Cells, Cultured (PMID 24593786)
- cholecystokinin 8 results in increased protein oxidation, in Pancreas, Acinar Cells, Cells, Cultured (PMID 24593786)
- Quercetin inhibits the reaction [cholecystokinin 8 results in increased protein oxidation], in Pancreas, Acinar Cells, Cells, Cultured (PMID 24593786)
- cholecystokinin 8 affects regulation of mitochondrial membrane potential, in Pancreas, Acinar Cells, Cells, Cultured (PMID 24593786)
- cholecystokinin 8 results in increased trypsinogen activation, in Pancreas, Acinar Cells, Cells, Cultured (PMID 24593786)
- Quercetin inhibits the reaction [cholecystokinin 8 results in increased trypsinogen activation], in Pancreas, Acinar Cells, Cells, Cultured (PMID 24593786)
